LRRC8C: innate immunity interactions
Curated in InnateDB. Organism: Homo sapiens.

ZACN interacts with LRRC8C (physical association). anti bait coimmunoprecipitation, epithelial cell, embryonic kidney cell line, PMID 26186194